Polychlorinated Dibenzodioxins
organism not stated, Comparative Toxicogenomics Database, MeSH D000072317

Interactions in context:
- Polychlorinated Dibenzodioxins binds to and results in increased activity of AHR protein (PMID 10190573)
